MNXR116977: reaction in the MetaNetX namespace

Reaction: tetraoxochlorate + 2 a reduced two electron carrier = chlorite + 2 Acceptor + 2 H2O
Not balanced or not checked.
Compounds:
- tetraoxochlorate (MNXM1107732; chebi:49706), ClO4, charge -1, SMILES [O-][Cl+3]([O-])([O-])[O-]
- a reduced two electron carrier (MNXM36; metacycM:Donor-H2), H4*, charge 0, SMILES [H][*]([H])([H])[H]
- chlorite (MNXM1108022; chebi:17441), ClO2, charge -1, SMILES [O-][Cl+][O-]
- Acceptor (MNXM8975; keggC:C00028)
- H2O (WATER; mnx:WATER), H2O, charge 0, SMILES [H]O[H]
EC numbers: 1.97.1

The same reaction in each source database:
- MetaCyc RXN-11498: perchlorate + 2 a reduced two electron carrier => chlorite + 2 H2O + 2 an oxidized electron carrier
- ModelSEED rxn47065: perchlorate + 2 Donor-H2 = 2 H2O + H+ + Chlorite + 2 Acceptor
